YdfD/YisV - Bacillales
Bacillales, RegPrecise 3

Biological process: Metabolite transport
Regulator family: GntR/MocR
Regulator type: Transcription factor
Regulation mode: repressor (activator)
Genomes: Bacillus clausii KSM-K16 (2 genes); Bacillus subtilis subsp. subtilis str. 168 (4 genes); Bacillus cereus ATCC 14579 (4 genes); Bacillus halodurans C-125 (2 genes); Paenibacillus sp. JDR-2 (2 genes)
Most common sites: ACCACCAATTGGCTGGGAAAAGACCCAACCA, TGGTTGGGTCTTTTCCCAGCCAATTGGTGGT, CCAGCCATTTGGTTGGGTTAGGAACCAGCCA, TCAACCAGTTCAATAGATTTTGACCCAACCA, TGGCTGGTTCCTAACCCAACCAAATGGCTGG, TGGTTGGGTCAAAATCTATTGAACTGGTTGA

Regulated gene orthologs, most conserved first:
- yisV (Transcriptional regulator, GntR (GabR/MocR) family): 5 of 5 genomes (ABC1201, BSU10880, BC1987, BH0432, Pjdr2_2789)
- yisU (Hypothetical efflux transporter, LysE family): 5 of 5 genomes (ABC1202, BSU10870, BC1986, BH0431, Pjdr2_2788)
- ydfD (Transcriptional regulator, GntR (GabR/MocR) family): 2 of 5 genomes (BSU05370, BC2680)
- ydfC (Permease of the drug/metabolite transporter (DMT) superfamily): 2 of 5 genomes (BSU05360, BC2681)
